Reaction class: C1d-C2c:O1a-*:C1a+C1b+C1y-C1a+C1b+C2b; C1y-C2b:C1z-*:C1d+C1x-C2c+C1b; C1y-C2b:C1z-*:C1x+C1z-C1b+C2c; C1y-C2b:C1z-*:C1x+C1z-C1b+C2c; C1z-C1z:C1y+*-*+O2x:C1a+C1a+C1y-C1a+C1a+C1y; C1z-C2c:C1y-*:C1a+C1x+C1y-C1a+C1b+C2b; C1z-C2c:C1y-*:C1a+C1x+C1y-C1a+C1b+C2b; O1a-O2x:*-C1z:C1y-C1y
KEGG reaction class RC02640 (atom-type changes at the reaction centre, the different atoms and the matched atoms)

## Substrate-product pairs
(S)-2,3-Epoxysqualene / Arabidiol

## Reactions
Arabidiol <=> (S)-2,3-Epoxysqualene + H2O (R09700)

## Pathways
Sesquiterpenoid and triterpenoid biosynthesis (rn00909)
Biosynthesis of secondary metabolites (rn01110)

## Orthologs
arabidiol synthase [EC:4.2.1.124] (K15823)
